Relations of Homo sapiens LINC01555 in Comparative Toxicogenomics Database, through Pathway Commons

LINC01555 is affected by Resveratrol [PMID 23557933]; aflatoxin B1 [PMID 22100608]; benzo[a]pyrene [PMID 27901495]; permethrin [PMID 37047231]; valproic acid [PMID 29154799].